Oxidative phosphorylation in Rhodobacter capsulatus (Rhodopseudomonas capsulata)

Class: Energy metabolism

Member: Cbb3-type cytochrome c oxidase subunit CcoP, gene ccoP, UniProt Q52689
  Cofactors: heme c
  Location: Cell inner membrane; Single-pass membrane protein
  Function: C-type cytochrome. Part of the cbb3-type cytochrome c oxidase complex. CcoP subunit is required for transferring electrons from donor cytochrome c via its heme groups to CcoO subunit. From there, electrons are shuttled to the catalytic binuclear center of CcoN subunit where oxygen reduction takes place. The complex also functions as a proton pump.
  Evidence for the pathway: curator inference (PMID:16343536, PMID:18556791)
Member: Cytochrome c oxidase subunit 1, gene ctaD, UniProt P98059, EC 7.1.1.9
  4 Fe(II)-[cytochrome c] + O2 + 8 H(+)(in) = 4 Fe(III)-[cytochrome c] + 2 H2O + 4 H(+)(out) [RHEA:11436]
  Cofactors: Cu(2+), heme b
  Location: Cell membrane; Multi-pass membrane protein
  Function: Cytochrome c oxidase is the component of the respiratory chain that catalyzes the reduction of oxygen to water. Subunits 1-3 form the functional core of the enzyme complex. Co I is the catalytic subunit of the enzyme. Electrons originating in cytochrome c are transferred via the copper A center of subunit 2 and heme a of subunit 1 to the bimetallic center formed by heme a3 and copper B. This cytochrome c oxidase shows proton pump activity across the membrane in addition to the electron transfer.
